ModelSEED biochemistry: EC 1.2.1 (part 2 of 7)

758 reactions.

CoA-independent aldehyde dehydrogenase (rxn19122): H2O + NAD + Aldehydes <=> NADH + H+ + Carboxylates. EC 1.2.1.3; MetaCyc ALDHDEHYDROG-RXN; also called NAD-aldehyde dehydrogenase; NAD-dependent 4-hydroxynonenal dehydrogenase; NAD-dependent aldehyde dehydrogenase; NAD-linked aldehyde dehydrogenase; obsolete duplicate of rxn19121
acetaldehyde dehydrogenase (NAD+) (rxn19123): H2O + NAD + Acetaldehyde => NADH + Acetate + 2 H+. EC 1.2.1.3, 1.2.1.5; dG'0 -9.8 +/- 0.4 kcal/mol (eQuilibrator); KEGG R00710; MetaCyc ALDEHYDE-DEHYDROGENASE-NADORNOP+-RXN, RXN66-3; BiGG ALD2, ALD3, ALD4_1, ALDD2x, ALDD2xm, ALDD2xr; Rhea 25294, 25295, 25296, 25297; also called Acetaldehyde:NAD+ oxidoreductase; Aldehyde dehydrogenase [NAD(P)+] 1; Potassium-activated aldehyde dehydrogenase; aldehyde dehydrogenase (acetaldehyde, NAD); obsolete duplicate of rxn00506, rxn31362
fatty aldehyde dehydrogenase (rxn19124): H2O + NAD + 1-Octanal => NADH + 2 H+ + octanoate. EC 1.2.1.3; dG'0 -8.7 +/- 0.5 kcal/mol (eQuilibrator); MetaCyc R222-RXN; Rhea 44100, 44101, 44102, 44103; also called Aldehyde dehydrogenase (NAD+); obsolete duplicate of rxn12234
5-hydroxyindole acetaldehyde dehydrogenase (rxn21116): H2O + NAD + 5-Hydroxyindoleacetaldehyde => NADH + 2 H+ + 5-Hydroxyindoleacetate. EC 1.2.1.3; dG'0 -8.6 +/- 0.4 kcal/mol (eQuilibrator); KEGG R04903; MetaCyc RXN-10780; Rhea 31215, 31216, 31217, 31218; also called 5-Hydroxyindoleacetaldehyde:NAD+ oxidoreductase; obsolete duplicate of rxn03354, rxn33432
3,4-dihydroxyphenylglycolaldehyde dehydrogenase (rxn21215): H2O + NAD + 3,4-Dihydroxymandelaldehyde => NADH + 2 H+ + Dihydroxymandelic acid. EC 1.2.1.3, 1.2.1.5; dG'0 -8.4 +/- 0.4 kcal/mol (eQuilibrator); KEGG R04882; MetaCyc RXN-10912; also called 3,4-Dihydroxymandelaldehyde:NAD+ oxidoreductase; obsolete duplicate of rxn03335
RXN-3443.c (rxn23850): H2O + NAD + Glyceraldehyde3-phosphate => NADH + 2 H+ + 3-Phosphoglycerate. EC 1.2.1.3; dG'0 -11.7 +/- 1.5 kcal/mol (dGPredictor); MetaCyc RXN-3443; Rhea 42760, 42761, 42762, 42763
RXN-37.m (rxn23871): H2O + NAD + N4-Acetylaminobutanal => NADH + 2 H+ + 4-Acetamidobutanoate. EC 1.2.1.3; dG'0 -8.6 +/- 0.4 kcal/mol (eQuilibrator); KEGG R05050; MetaCyc RXN-37; BiGG NABTNO; Rhea 31231, 31232, 31233, 31234; also called N4-Acetylaminobutanal:NAD+ oxidoreductase; obsolete duplicate of rxn03423, rxn33696
RXN-4142.c (rxn23892): H2O + NAD + Fatty-Aldehydes <=> NADH + H+ + Fatty-Acids. EC 1.2.1.3; MetaCyc RXN-4142
RXN-6382.c (rxn24151): H2O + 3-Aminopropanal + NAD-P-OR-NOP <=> 2 H+ + beta-Alanine + NADH-P-OR-NOP. EC 1.2.1.3; MetaCyc RXN-6382
RXN-6382.c.metaexp.NADP_NADPH (rxn24152): H2O + NADP + 3-Aminopropanal => NADPH + 2 H+ + beta-Alanine. EC 1.2.1.3; MetaCyc RXN-6382; also called RXN-6382-(NADP)
RXN-9758.c (rxn25819): H2O + NAD + 3-dimethylsulfoniopropionaldehyde => NADH + 2 H+ + DMSP. EC 1.2.1.3; dG'0 -8.2 +/- 0.4 kcal/mol (eQuilibrator); MetaCyc RXN-9758
RXN-9758.d (rxn25820): H2O + NAD + 3-dimethylsulfoniopropionaldehyde => NADH + 2 H+ + DMSP. EC 1.2.1.3; dG'0 -8.2 +/- 0.4 kcal/mol (eQuilibrator); MetaCyc RXN-9758; obsolete duplicate of rxn25819
Aldehyde dehydrogenase (NAD+) (rxn27899): H2O + NAD + D-Glyceraldehyde => NADH + 2 H+ + Glycerate. EC 1.2.1.3; dG'0 -11.7 +/- 1.5 kcal/mol (dGPredictor); KEGG R01752; MetaCyc GLYCERALDEHYDE-DEHYDRO-RXN; BiGG ALDD8x, GLYALDDr; Rhea 30783, 30784, 30785, 30786; also called D-Glyceraldehyde dehydrogenase; D-Glyceraldehyde:NAD+ oxidoreductase; Glyceraldehyde dehydrogenase (NAD+); aldehyde dehydrogenase (D-glyceraldehyde, NAD); obsolete duplicate of rxn01286, rxn32139
RXN-3443.m (rxn28272): H2O + NAD + Glyceraldehyde3-phosphate => NADH + 2 H+ + 3-Phosphoglycerate. EC 1.2.1.3; dG'0 -11.7 +/- 1.5 kcal/mol (dGPredictor); MetaCyc RXN-3443; Rhea 42760, 42761, 42762, 42763; obsolete duplicate of rxn23850
RXN-4142.m (rxn28278): H2O + NAD + Fatty-Aldehydes <=> NADH + H+ + Fatty-Acids. EC 1.2.1.3; MetaCyc RXN-4142; obsolete duplicate of rxn23892
RXN-6382.m (rxn28320): H2O + 3-Aminopropanal + NAD-P-OR-NOP <=> 2 H+ + beta-Alanine + NADH-P-OR-NOP. EC 1.2.1.3; MetaCyc RXN-6382; obsolete duplicate of rxn24151
RXN-6382.m.chlamyexp.NADP_NADPH (rxn28321): H2O + NADP + 3-Aminopropanal => NADPH + 2 H+ + beta-Alanine. EC 1.2.1.3; MetaCyc RXN-6382; also called RXN-6382-(NADP); obsolete duplicate of rxn24152, rxn31812
Potassium-activated aldehyde dehydrogenase, mitochondrial (rxn30086): H2O + NADP + Acetaldehyde => NADPH + Acetate + 2 H+. EC 1.2.1.3, 1.2.1.4, 1.2.1.5; dG'0 -9.8 +/- 0.4 kcal/mol (eQuilibrator); KEGG R00711; MetaCyc ALDEHYDE-DEHYDROGENASE-NADORNOP+-RXN, RXN0-3962; BiGG ALD4_2, ALD5_1, ALD6, ALDD2y, ALDD2ym; Rhea 25298, 25299, 25300, 25301; also called Acetaldehyde:NADP+ oxidoreductase; Magnesium-activated aldehyde dehydrogenase; Potassium-activated aldehyde dehydrogenase; aldehyde dehydrogenase (acetaldehyde, NADP); obsolete duplicate of rxn00507, rxn31363
aldehyde dehydrogenase (indole-3-acetaldehyde, NAD), mitochondrial (rxn30344): H2O + NAD + Indoleacetaldehyde => NADH + 2 H+ + Indoleacetate. EC 1.2.1.3; dG'0 -8.6 +/- 0.4 kcal/mol (eQuilibrator); KEGG R02678; MetaCyc RXN-10715, RXN-5581; BiGG ALDD20xm; Rhea 30867, 30868, 30869, 30870; also called Indole-3-acetaldehyde:NAD+ oxidoreductase; aldehyde dehydrogenase (indole-3-acetaldehyde, NAD); indole acetaldehyde dehydrogenase; obsolete duplicate of rxn01937, rxn31901
aldehyde dehydrogenase, putative (ALDH) (rxn31362): H2O + NAD + Acetaldehyde => NADH + Acetate + 2 H+. EC 1.2.1.3, 1.2.1.5; dG'0 -9.8 +/- 0.4 kcal/mol (eQuilibrator); KEGG R00710; MetaCyc ALDEHYDE-DEHYDROGENASE-NADORNOP+-RXN, RXN66-3; BiGG ALD2, ALD3, ALD4_1, ALDD2x, ALDD2xm, ALDD2xr; Rhea 25294, 25295, 25296, 25297; also called Acetaldehyde:NAD+ oxidoreductase; Aldehyde dehydrogenase [NAD(P)+] 1; Potassium-activated aldehyde dehydrogenase; acetaldehyde dehydrogenase (NAD+); obsolete duplicate of rxn00506, rxn19123
aldehyde dehydrogenase, putative / antiquitin, putative (rxn31363): H2O + NADP + Acetaldehyde => NADPH + Acetate + 2 H+. EC 1.2.1.3, 1.2.1.4, 1.2.1.5; dG'0 -9.8 +/- 0.4 kcal/mol (eQuilibrator); KEGG R00711; MetaCyc ALDEHYDE-DEHYDROGENASE-NADORNOP+-RXN, RXN0-3962; BiGG ALD4_2, ALD5_1, ALD6, ALDD2y, ALDD2ym; Rhea 25298, 25299, 25300, 25301; also called Acetaldehyde:NADP+ oxidoreductase; Magnesium-activated aldehyde dehydrogenase; Potassium-activated aldehyde dehydrogenase; aldehyde dehydrogenase (acetaldehyde, NADP); obsolete duplicate of rxn00507, rxn30086
aldehyde dehydrogenase, mitochondrial (ALDH3) (rxn31371): H2O + NAD + 4-Trimethylammoniobutanal <=> NADH + H+ + gamma-butyrobetaine. EC 1.2.1.3; also called aldehyde dehydrogenase, (ALDH3); not balanced as written (CPDFORMERROR)
Aldehyde:NAD+ oxidoreductase (rxn31647): H2O + NAD + RCHO <=> NADH + 2 ADP + Carboxylic acid. EC 1.2.1.3; not balanced as written (MI:C:20/H:23/N:10/O:20/P:4|CI:-7)
RXN-6382-(NADP) (rxn31812): H2O + NADP + 3-Aminopropanal => NADPH + 2 H+ + beta-Alanine. EC 1.2.1.3; MetaCyc RXN-6382; obsolete duplicate of rxn24152, rxn28321
Indole-3-acetaldehyde:NAD+ oxidoreductase (rxn31901): H2O + NAD + Indoleacetaldehyde => NADH + 2 H+ + Indoleacetate. EC 1.2.1.3; dG'0 -8.6 +/- 0.4 kcal/mol (eQuilibrator); KEGG R02678; MetaCyc RXN-10715, RXN-5581; BiGG ALDD20xm; Rhea 30867, 30868, 30869, 30870; also called aldehyde dehydrogenase (indole-3-acetaldehyde, NAD); indole acetaldehyde dehydrogenase; obsolete duplicate of rxn01937, rxn30344
D-Glucuronolactone:NAD+ oxidoreductase (rxn32113): 2 H2O + NAD + Glucurone => NADH + 3 H+ + Glucarate. EC 1.2.1.3; KEGG R02957; MetaCyc RXN-14225; Rhea 30883, 30884, 30885, 30886
D-Glucuronolactone:NAD+ oxidoreductase (rxn32117): 2 H2O + NAD + Glucurone => NADH + 3 H+ + Glucarate. EC 1.2.1.3; KEGG R02957; MetaCyc RXN-14225; Rhea 30883, 30884, 30885, 30886; obsolete duplicate of rxn32113
D-Glyceraldehyde:NAD+ oxidoreductase (rxn32139): H2O + NAD + D-Glyceraldehyde => NADH + 2 H+ + Glycerate. EC 1.2.1.3; dG'0 -11.7 +/- 1.5 kcal/mol (dGPredictor); KEGG R01752; MetaCyc GLYCERALDEHYDE-DEHYDRO-RXN; BiGG ALDD8x, GLYALDDr; Rhea 30783, 30784, 30785, 30786; also called Aldehyde dehydrogenase (NAD+); D-Glyceraldehyde dehydrogenase; Glyceraldehyde dehydrogenase (NAD+); aldehyde dehydrogenase (D-glyceraldehyde, NAD); obsolete duplicate of rxn01286, rxn27899
Imidazole acetaldehyde:NAD+ oxidoreductase (rxn32515): H2O + NAD + Imidazole acetaldehyde => NADH + H+ + 4-Imidazoleacetate. EC 1.2.1.3; KEGG R04065; MetaCyc RXN-10089; BiGG ALDD20x; Rhea 31059, 31060, 31061, 31062; also called imidazole acetaldehyde reductase; obsolete duplicate of rxn02853, rxn32516
Imidazole acetaldehyde:NAD+ oxidoreductase (rxn32516): H2O + NAD + Imidazole acetaldehyde => NADH + H+ + 4-Imidazoleacetate. EC 1.2.1.3; KEGG R04065; MetaCyc RXN-10089; BiGG ALDD20x; Rhea 31059, 31060, 31061, 31062; also called imidazole acetaldehyde reductase; obsolete duplicate of rxn02853, rxn32515
(S)-Methylmalonate semialdehyde:NAD+ oxidoreductase (rxn32713): H2O + NAD + 3-Oxo-2-methylpropanoate => NADH + 2 H+ + Methylmalonate. EC 1.2.1.3; dG'0 -8.7 +/- 0.5 kcal/mol (eQuilibrator); KEGG R03869; BiGG ALDD4x; also called aldehyde dehydrogenase (methylmalonate semialdehyde, NAD); obsolete duplicate of rxn02729, rxn32717, rxn32720
(S)-Methylmalonate semialdehyde:NAD+ oxidoreductase (rxn32717): H2O + NAD + 3-Oxo-2-methylpropanoate => NADH + 2 H+ + Methylmalonate. EC 1.2.1.3; dG'0 -8.7 +/- 0.5 kcal/mol (eQuilibrator); KEGG R03869; BiGG ALDD4x; also called aldehyde dehydrogenase (methylmalonate semialdehyde, NAD); obsolete duplicate of rxn02729, rxn32713, rxn32720
(S)-Methylmalonate semialdehyde:NAD+ oxidoreductase (rxn32720): H2O + NAD + 3-Oxo-2-methylpropanoate => NADH + 2 H+ + Methylmalonate. EC 1.2.1.3; dG'0 -8.7 +/- 0.5 kcal/mol (eQuilibrator); KEGG R03869; BiGG ALDD4x; also called aldehyde dehydrogenase (methylmalonate semialdehyde, NAD); obsolete duplicate of rxn02729, rxn32713, rxn32717
2-Propyn-1-al:NAD+ oxidoreductase (rxn32954): H2O + NAD + 2-Propyn-1-al => NADH + 2 H+ + Propynoate. EC 1.2.1.3; dG'0 -8.6 +/- 0.4 kcal/mol (eQuilibrator); KEGG R02940; MetaCyc RXN-14224; Rhea 30879, 30880, 30881, 30882; obsolete duplicate of rxn02106, rxn32956
2-Propyn-1-al:NAD+ oxidoreductase (rxn32956): H2O + NAD + 2-Propyn-1-al => NADH + 2 H+ + Propynoate. EC 1.2.1.3; dG'0 -8.6 +/- 0.4 kcal/mol (eQuilibrator); KEGG R02940; MetaCyc RXN-14224; Rhea 30879, 30880, 30881, 30882; obsolete duplicate of rxn02106, rxn32954
4-Aminobutyraldehyde:NAD+ oxidoreductase (rxn33131): H2O + NADP + 4-Aminobutanal => NADPH + 2 H+ + GABA. EC 1.2.1.3; dG'0 -11.2 +/- 0.6 kcal/mol (eQuilibrator); KEGG R01986; MetaCyc RXN-14209; Rhea 30803, 30804, 30805, 30806; obsolete duplicate of rxn01459, rxn33132
4-Aminobutyraldehyde:NAD+ oxidoreductase (rxn33132): H2O + NADP + 4-Aminobutanal => NADPH + 2 H+ + GABA. EC 1.2.1.3; dG'0 -11.2 +/- 0.6 kcal/mol (eQuilibrator); KEGG R01986; MetaCyc RXN-14209; Rhea 30803, 30804, 30805, 30806; obsolete duplicate of rxn01459, rxn33131
3-Butyn-1-al:NAD+ oxidoreductase (rxn33160): H2O + NAD + 3-Butyn-1-al => NADH + 2 H+ + 3-Butynoate. EC 1.2.1.3; dG'0 -8.6 +/- 0.4 kcal/mol (eQuilibrator); KEGG R05119; Rhea 31259, 31260, 31261, 31262; obsolete duplicate of rxn03468, rxn33206
3-Butyn-1-al:NAD+ oxidoreductase (rxn33206): H2O + NAD + 3-Butyn-1-al => NADH + 2 H+ + 3-Butynoate. EC 1.2.1.3; dG'0 -8.6 +/- 0.4 kcal/mol (eQuilibrator); KEGG R05119; Rhea 31259, 31260, 31261, 31262; obsolete duplicate of rxn03468, rxn33160
5-Hydroxyindoleacetaldehyde:NAD+ oxidoreductase (rxn33432): H2O + NAD + 5-Hydroxyindoleacetaldehyde => NADH + 2 H+ + 5-Hydroxyindoleacetate. EC 1.2.1.3; dG'0 -8.6 +/- 0.4 kcal/mol (eQuilibrator); KEGG R04903; MetaCyc RXN-10780; Rhea 31215, 31216, 31217, 31218; also called 5-hydroxyindole acetaldehyde dehydrogenase; obsolete duplicate of rxn03354, rxn21116
3alpha,7alpha-Dihydroxy-5beta-cholestan-26-al:NAD+ oxidoreductase (rxn33557): H2O + NAD + 3alpha,7alpha-Dihydroxy-5beta-cholestan-26-al => NADH + 2 H+ + 3alpha,7alpha-Dihydroxy-5beta-cholestanate. EC 1.2.1.3; dG'0 -8.6 +/- 0.4 kcal/mol (eQuilibrator); KEGG R04506; obsolete duplicate of rxn03106
N4-Acetylaminobutanal:NAD+ oxidoreductase (rxn33696): H2O + NAD + N4-Acetylaminobutanal => NADH + 2 H+ + 4-Acetamidobutanoate. EC 1.2.1.3; dG'0 -8.6 +/- 0.4 kcal/mol (eQuilibrator); KEGG R05050; MetaCyc RXN-37; BiGG NABTNO; Rhea 31231, 31232, 31233, 31234; obsolete duplicate of rxn03423, rxn23871
aldehyde dehydrogenase [NAD(P)+] (rxn36497): NADH + octanoate => H2O + NAD + 6 H+ + alpha-Tolualdehyde. EC 1.2.1.3, 1.2.1.5; MetaCyc ALDEHYDE-DEHYDROGENASE-NADORNOP+-RXN; also called ALDEHYDE DEHYDROGENASE; ALDH; Aldehyde dehydrogenase (NAD+); aldehyde:NAD(P)+ oxidoreductase; not balanced as written (CI:-8)
aldehyde dehydrogenase [NAD(P)+] (rxn36647): H2O + NAD + 2-Oxopropanal <=> NADH + D-Lactate. EC 1.2.1.3, 1.2.1.5; MetaCyc ALDEHYDE-DEHYDROGENASE-NADORNOP+-RXN; also called ALDEHYDE DEHYDROGENASE; ALDH; Aldehyde dehydrogenase (NAD+); aldehyde:NAD(P)+ oxidoreductase; not balanced as written (CI:-2)
aldehyde dehydrogenase [NAD(P)+] (rxn36652): H2O + NAD + 2-Oxopropanal <=> NADH + L-Lactate. EC 1.2.1.3, 1.2.1.5; dG'0 -1.6 +/- 0.6 kcal/mol (eQuilibrator); MetaCyc ALDEHYDE-DEHYDROGENASE-NADORNOP+-RXN; also called ALDEHYDE DEHYDROGENASE; ALDH; Aldehyde dehydrogenase (NAD+); aldehyde:NAD(P)+ oxidoreductase; not balanced as written (CI:-2)
ALDEHYDE DEHYDROGENASE (rxn38859): NADH + octanoate => H2O + NAD + 6 H+ + alpha-Tolualdehyde. EC 1.2.1.3, 1.2.1.5; MetaCyc ALDEHYDE-DEHYDROGENASE-NADORNOP+-RXN; also called ALDH; Aldehyde dehydrogenase (NAD+); aldehyde dehydrogenase [NAD(P)+]; aldehyde:NAD(P)+ oxidoreductase; not balanced as written (CI:-8); obsolete duplicate of rxn36497
ALDEHYDE DEHYDROGENASE (rxn38860): H2O + NAD + 2-Oxopropanal <=> NADH + D-Lactate. EC 1.2.1.3, 1.2.1.5; MetaCyc ALDEHYDE-DEHYDROGENASE-NADORNOP+-RXN; also called ALDH; Aldehyde dehydrogenase (NAD+); aldehyde dehydrogenase [NAD(P)+]; aldehyde:NAD(P)+ oxidoreductase; not balanced as written (CI:-2); obsolete duplicate of rxn36647
ALDEHYDE DEHYDROGENASE (rxn38861): H2O + NAD + 2-Oxopropanal <=> NADH + L-Lactate. EC 1.2.1.3, 1.2.1.5; dG'0 -1.6 +/- 0.6 kcal/mol (eQuilibrator); MetaCyc ALDEHYDE-DEHYDROGENASE-NADORNOP+-RXN; also called ALDH; Aldehyde dehydrogenase (NAD+); aldehyde dehydrogenase [NAD(P)+]; aldehyde:NAD(P)+ oxidoreductase; not balanced as written (CI:-2); obsolete duplicate of rxn36652
6-oxohexanoate:NADP oxidoreductase (rxn03455): H2O + NADP + 6-Oxohexanoate => NADPH + 2 H+ + Adipate. EC 1.2.1.4, 1.2.1.63; dG'0 -9.0 +/- 0.4 kcal/mol (eQuilibrator); KEGG R05099; MetaCyc 6-OXOHEXANOATE-OXIDATION-RXN; Rhea 13397, 13398, 13399, 13400; also called 6-oxohexanoate dehydrogenase; 6-oxohexanoate:NADP+ oxidoreductase
aldehyde:NADP+ oxidoreductase (rxn05880): H2O + NADP + RCHO <=> NADPH + H+ + Acid. EC 1.2.1.4, 1.2.1.5; not balanced as written (CPDFORMERROR)
aldehyde:NADP+ oxidoreductase (rxn14071): H2O + NADP + RCHO <=> NADPH + Carboxylic acid + H+. EC 1.2.1.4, 1.2.1.5; KEGG R00634
aldehyde dehydrogenase (NADP+) (rxn19116): H2O + NADP + Aldehydes <=> NADPH + H+ + Carboxylates. EC 1.2.1.4; MetaCyc ALDEHYDE-DEHYDROGENASE-NADP+-RXN; also called NADP-acetaldehyde dehydrogenase; NADP-dependent aldehyde dehydrogenase; aldehyde dehydrogenase (NADP); aldehyde:NADP+ oxidoreductase
unnamed reaction (rxn44547): H2O + NADP + (3R)-3-hydroxy-4-oxobutanoate => NADPH + 2 H+ + L-Malate. EC 1.2.1.4; dG'0 -8.6 +/- 0.5 kcal/mol (eQuilibrator); MetaCyc RXN-6002
Aldehyde:NADP+ oxidoreductase (rxn01841): H2O + NADP + alpha-Tolualdehyde <=> NADPH + H+ + PACT. EC 1.2.1.5; dG'0 7.1 +/- 0.5 kcal/mol (eQuilibrator); KEGG R02537
4-Hydroxyphenylacetaldehyde:NADP+ oxidoreductase (rxn01944): H2O + NADP + 4-Hydroxyphenylacetaldehyde => NADPH + 2 H+ + 4-Hydroxyphenylacetate. EC 1.2.1.5; dG'0 -8.6 +/- 0.4 kcal/mol (eQuilibrator); KEGG R02697; BiGG R02697
3,4-Dihydroxyphenylacetaldehyde:NADP+ oxidoreductase (rxn02365): H2O + NADP + Protocatechuatealdehyde => NADPH + 2 H+ + Homoprotocatechuate. EC 1.2.1.5; dG'0 -8.6 +/- 0.4 kcal/mol (eQuilibrator); KEGG R03302
3,4-Dihydroxymandelaldehyde:NADP+ oxidoreductase (rxn03336): H2O + NADP + 3,4-Dihydroxymandelaldehyde => NADPH + 2 H+ + Dihydroxymandelic acid. EC 1.2.1.5; dG'0 -8.4 +/- 0.4 kcal/mol (eQuilibrator); KEGG R04883
3-Methoxy-4-hydroxyphenylacetaldehyde:NAD+ oxidoreductase (rxn03340): H2O + NAD + 3-Methoxy-4-hydroxyphenylacetaldehyde => NADH + 2 H+ + Homovanillate. EC 1.2.1.5; dG'0 -8.6 +/- 0.4 kcal/mol (eQuilibrator); KEGG R04888
3-Methoxy-4-hydroxyphenylacetaldehyde:NADP+ oxidoreductase (rxn03341): H2O + NADP + 3-Methoxy-4-hydroxyphenylacetaldehyde => NADPH + 2 H+ + Homovanillate. EC 1.2.1.5; dG'0 -8.6 +/- 0.4 kcal/mol (eQuilibrator); KEGG R04889
3-Methoxy-4-hydroxyphenylglycolaldehyde:NADP+ oxidoreductase (rxn03344): H2O + NADP + 3-Methoxy-4-hydroxyphenylglycolaldehyde => NADPH + 2 H+ + Vanillylmandelic acid. EC 1.2.1.5; dG'0 -8.5 +/- 0.4 kcal/mol (eQuilibrator); KEGG R04892
3-Methylimidazole acetaldehyde:NAD+ oxidoreductase (rxn03400): H2O + NAD + Methylimidazoleacetaldehyde => NADH + 3 H+ + Methylimidazoleacetate. EC 1.2.1.5; dG'0 -8.2 +/- 0.4 kcal/mol (eQuilibrator); KEGG R04996; not balanced as written (MI:-:1/H:1|CI:1)
Chloral:NAD(P)+ oxidoreductase (rxn04907): NAD + Chloral hydrate => NADH + 2 H+ + Trichloroacetate. EC 1.2.1.5; KEGG R07104
aldehyde dehydrogenase [NAD(P)+] (rxn08111): H2O + NAD + Butanal => NADH + 2 H+ + Butyrate. EC 1.2.1.5; MetaCyc ALDEHYDE-DEHYDROGENASE-NADORNOP+-RXN; BiGG ALDD4; Rhea 69088, 69089, 69090, 69091; also called ALDH; aldehyde dehydrogenase (butanal, NAD); aldehyde:NAD(P)+ oxidoreductase
RXN-5581.c.metaexp.NADP_NADPH (rxn09882): H2O + NADP + Indoleacetaldehyde => NADPH + 2 H+ + Indoleacetate. EC 1.2.1.5; dG'0 -8.6 +/- 0.4 kcal/mol (eQuilibrator); MetaCyc RXN-5581; BiGG ALDD20y, ALDD20ym; also called aldehyde dehydrogenase (indole-3-acetaldehyde, NADP)
aldehyde dehydrogenase [NAD(P)+] (rxn09956): H2O + NAD + Decanal => NADH + 2 H+ + Decanoate. EC 1.2.1.5; dG'0 -8.6 +/- 0.4 kcal/mol (eQuilibrator); MetaCyc ALDEHYDE-DEHYDROGENASE-NADORNOP+-RXN, RXN-16653, RXN-4142; Rhea 44104, 44105, 44106, 44107; also called ALDH; aldehyde dehydrogenase (decanal, NAD); aldehyde:NAD(P)+ oxidoreductase
aldehyde dehydrogenase [NAD(P)+] (rxn09958): H2O + NAD + Dodecanal => NADH + 2 H+ + ddca. EC 1.2.1.5; dG'0 -8.6 +/- 0.4 kcal/mol (eQuilibrator); MetaCyc ALDEHYDE-DEHYDROGENASE-NADORNOP+-RXN, RXN-16654, RXN-4142; Rhea 44168, 44169, 44170, 44171; also called ALDH; aldehyde dehydrogenase (dodecanal, NAD); aldehyde:NAD(P)+ oxidoreductase
aldehyde dehydrogenase [NAD(P)+] (rxn09960): H2O + NAD + tetradecanal => NADH + 2 H+ + Myristic acid. EC 1.2.1.5; dG'0 -8.6 +/- 0.4 kcal/mol (eQuilibrator); MetaCyc ALDEHYDE-DEHYDROGENASE-NADORNOP+-RXN, RXN-4142; Rhea 44172, 44173, 44174, 44175; also called ALDH; aldehyde dehydrogenase (tetradecanal, NAD); aldehyde:NAD(P)+ oxidoreductase
aldehyde dehydrogenase [NAD(P)+] (rxn09972): H2O + NAD + pentanal => NADH + 2 H+ + Valerate. EC 1.2.1.5; dG'0 -8.6 +/- 0.4 kcal/mol (eQuilibrator); MetaCyc ALDEHYDE-DEHYDROGENASE-NADORNOP+-RXN; Rhea 69092, 69093, 69094, 69095; also called ALDH; aldehyde dehydrogenase (pentanal, NAD); aldehyde:NAD(P)+ oxidoreductase
aldehyde dehydrogenase [NAD(P)+] (rxn09973): H2O + NAD + hexanal => NADH + 2 H+ + Hexanoate. EC 1.2.1.5; dG'0 -8.6 +/- 0.4 kcal/mol (eQuilibrator); MetaCyc ALDEHYDE-DEHYDROGENASE-NADORNOP+-RXN; Rhea 67276, 67277, 67278, 67279; also called ALDH; aldehyde dehydrogenase (hexanal, NAD); aldehyde:NAD(P)+ oxidoreductase
aldehyde dehydrogenase [NAD(P)+] (rxn09974): H2O + NAD + Heptanal => NADH + 2 H+ + HPA. EC 1.2.1.5; dG'0 -8.6 +/- 0.4 kcal/mol (eQuilibrator); MetaCyc ALDEHYDE-DEHYDROGENASE-NADORNOP+-RXN; Rhea 44108, 44109, 44110, 44111; also called ALDH; aldehyde dehydrogenase (heptanal, NAD); aldehyde:NAD(P)+ oxidoreductase
aldehyde dehydrogenase [NAD(P)+] (rxn09977): H2O + NAD + nonanal => NADH + 2 H+ + Nonanoate. EC 1.2.1.5; dG'0 -8.6 +/- 0.4 kcal/mol (eQuilibrator); MetaCyc ALDEHYDE-DEHYDROGENASE-NADORNOP+-RXN; Rhea 69759, 69760, 69761, 69762; also called ALDH; aldehyde dehydrogenase (nonanal, NAD); aldehyde:NAD(P)+ oxidoreductase
carboxyphosphamide:NAD+ oxidoreductase (rxn11810): H2O + NAD + Aldophosphamide <=> NADH + 2 H+ + Carboxyphosphamide. EC 1.2.1.5; KEGG R08282
carboxyphosphamide:NADP+ oxidoreductase (rxn11811): H2O + NADP + Aldophosphamide <=> NADPH + 2 H+ + Carboxyphosphamide. EC 1.2.1.5; KEGG R08283
3-carbamoyl-2-phenylpropionaldehyde:NAD+ oxidoreductase (rxn11835): H2O + NAD + 3-Carbamoyl-2-phenylpropionaldehyde => NADH + 2 H+ + 3-Carbamoyl-2-phenylpropionic acid. EC 1.2.1.5; dG'0 -8.6 +/- 0.4 kcal/mol (eQuilibrator); KEGG R08307
aldehyde dehydrogenase [NAD(P)+] (rxn19110): H2O + Aldehydes + NAD-P-OR-NOP <=> H+ + Carboxylates + NADH-P-OR-NOP. EC 1.2.1.5; MetaCyc ALDEHYDE-DEHYDROGENASE-NADORNOP+-RXN; also called ALDH; aldehyde:NAD(P)+ oxidoreductase
aldehyde dehydrogenase [NAD(P)+] (rxn19112): H2O + NAD + hexacosanal => NADH + 2 H+ + hexacosanoate. EC 1.2.1.5; dG'0 -8.6 +/- 0.4 kcal/mol (eQuilibrator); MetaCyc ALDEHYDE-DEHYDROGENASE-NADORNOP+-RXN, RXN-4142; also called ALDH; aldehyde:NAD(P)+ oxidoreductase
aldehyde dehydrogenase [NAD(P)+] (rxn19113): H2O + NAD + octacosanal => NADH + 2 H+ + montanate. EC 1.2.1.5; dG'0 -8.6 +/- 0.4 kcal/mol (eQuilibrator); MetaCyc ALDEHYDE-DEHYDROGENASE-NADORNOP+-RXN, RXN-4142; also called ALDH; aldehyde:NAD(P)+ oxidoreductase
aldehyde dehydrogenase [NAD(P)+] (rxn19114): H2O + NAD + triacontanal => NADH + 2 H+ + melissate. EC 1.2.1.5; dG'0 -8.6 +/- 0.4 kcal/mol (eQuilibrator); MetaCyc ALDEHYDE-DEHYDROGENASE-NADORNOP+-RXN, RXN-4142; also called ALDH; aldehyde:NAD(P)+ oxidoreductase
RXN-5442.c (rxn24077): H2O + 3-Indoleglycolaldehyde + Acceptor <=> H+ + Donor-H2 + indole-3-glycolate. EC 1.2.1.5; MetaCyc RXN-5442; not balanced as written (CPDFORMERROR)
RXN-5445.c (rxn24080): H2O + 3-indoleglyoxal + Acceptor <=> H+ + Donor-H2 + indole-3-glyoxylate. EC 1.2.1.5; MetaCyc RXN-5445; not balanced as written (CPDFORMERROR)
RXN-5581.c (rxn24106): H2O + Indoleacetaldehyde + NAD-P-OR-NOP <=> 2 H+ + Indoleacetate + NADH-P-OR-NOP. EC 1.2.1.5; MetaCyc RXN-5581
RXN-6002.c (rxn24126): H2O + D,L-malic semialdehyde + NAD-P-OR-NOP <=> 2 H+ + L-Malate + NADH-P-OR-NOP. EC 1.2.1.5; MetaCyc RXN-6002
Aldehyde dehydrogenase (NAD(P)+) (rxn27701): H2O + NAD(P) + an_aldehyde <=> NAD(P)H + an_acid. EC 1.2.1.5; also called ALDEHYDE DEHYDROGENASE 8A1 ISOFORM 1; not balanced as written (CPDFORMERROR)
aldehyde dehydrogenase (indole-3-acetaldehyde, NADP), mitochondrial (rxn30345): H2O + NADP + Indoleacetaldehyde => NADPH + 2 H+ + Indoleacetate. EC 1.2.1.5; dG'0 -8.6 +/- 0.4 kcal/mol (eQuilibrator); MetaCyc RXN-5581; BiGG ALDD20y, ALDD20ym; also called aldehyde dehydrogenase (indole-3-acetaldehyde, NADP); obsolete duplicate of rxn09882
Chloral:NAD(P)+ oxidoreductase (rxn33664): NAD + Chloral hydrate => NADH + 2 H+ + Trichloroacetate. EC 1.2.1.5; KEGG R07104; obsolete duplicate of rxn04907
aldehyde dehydrogenase [NAD(P)+] (rxn36330): H2O + NADP + 2-trans,6-trans-Farnesal => NADPH + 2 H+ + Farnesoic acid. EC 1.2.1.5; dG'0 -8.6 +/- 0.4 kcal/mol (eQuilibrator); MetaCyc ALDEHYDE-DEHYDROGENASE-NADORNOP+-RXN; Rhea 60736, 60737, 60738, 60739; also called ALDH; aldehyde:NAD(P)+ oxidoreductase
aldehyde dehydrogenase [NAD(P)+] (rxn36331): H2O + NADP + 4 H+ + 2-trans,6-trans-Farnesal => NADPH + Pentadecylic acid. EC 1.2.1.5; MetaCyc ALDEHYDE-DEHYDROGENASE-NADORNOP+-RXN; also called ALDH; aldehyde:NAD(P)+ oxidoreductase; not balanced as written (CI:-6)
aldehyde dehydrogenase [NAD(P)+] (rxn36332): H2O + NAD + 4 H+ + 2-trans,6-trans-Farnesal => NADH + Pentadecylic acid. EC 1.2.1.5; MetaCyc ALDEHYDE-DEHYDROGENASE-NADORNOP+-RXN; also called ALDH; aldehyde:NAD(P)+ oxidoreductase; not balanced as written (CI:-6)
aldehyde dehydrogenase [NAD(P)+] (rxn36333): H2O + NADP + eicosanal <=> NADPH + 12 H+ + (5Z,7E,9E,14Z,17Z)-Eicosapentaenoate. EC 1.2.1.5; MetaCyc ALDEHYDE-DEHYDROGENASE-NADORNOP+-RXN; also called ALDH; aldehyde:NAD(P)+ oxidoreductase; not balanced as written (CI:10)
aldehyde dehydrogenase [NAD(P)+] (rxn36334): H2O + NAD + eicosanal <=> NADH + 12 H+ + (5Z,7E,9E,14Z,17Z)-Eicosapentaenoate. EC 1.2.1.5; MetaCyc ALDEHYDE-DEHYDROGENASE-NADORNOP+-RXN; also called ALDH; aldehyde:NAD(P)+ oxidoreductase; not balanced as written (CI:10)
aldehyde dehydrogenase [NAD(P)+] (rxn36335): NADPH + 2 H+ + (5Z,7E,9E,14Z,17Z)-Eicosapentaenoate => H2O + NADP + Abietal. EC 1.2.1.5; MetaCyc ALDEHYDE-DEHYDROGENASE-NADORNOP+-RXN; also called ALDH; aldehyde:NAD(P)+ oxidoreductase
aldehyde dehydrogenase [NAD(P)+] (rxn36336): NADH + 2 H+ + (5Z,7E,9E,14Z,17Z)-Eicosapentaenoate => H2O + NAD + Abietal. EC 1.2.1.5; MetaCyc ALDEHYDE-DEHYDROGENASE-NADORNOP+-RXN; also called ALDH; aldehyde:NAD(P)+ oxidoreductase
aldehyde dehydrogenase [NAD(P)+] (rxn36337): NADPH + 2 H+ + (5Z,7E,9E,14Z,17Z)-Eicosapentaenoate => H2O + NADP + levopimaradienal. EC 1.2.1.5; MetaCyc ALDEHYDE-DEHYDROGENASE-NADORNOP+-RXN; also called ALDH; aldehyde:NAD(P)+ oxidoreductase
aldehyde dehydrogenase [NAD(P)+] (rxn36338): NADH + 2 H+ + (5Z,7E,9E,14Z,17Z)-Eicosapentaenoate => H2O + NAD + levopimaradienal. EC 1.2.1.5; MetaCyc ALDEHYDE-DEHYDROGENASE-NADORNOP+-RXN; also called ALDH; aldehyde:NAD(P)+ oxidoreductase
aldehyde dehydrogenase [NAD(P)+] (rxn36339): H2O + NADP + neoabietadienal <=> NADPH + 2 H+ + (5Z,7E,9E,14Z,17Z)-Eicosapentaenoate. EC 1.2.1.5; MetaCyc ALDEHYDE-DEHYDROGENASE-NADORNOP+-RXN; also called ALDH; aldehyde:NAD(P)+ oxidoreductase
aldehyde dehydrogenase [NAD(P)+] (rxn36340): H2O + NAD + neoabietadienal <=> NADH + 2 H+ + (5Z,7E,9E,14Z,17Z)-Eicosapentaenoate. EC 1.2.1.5; MetaCyc ALDEHYDE-DEHYDROGENASE-NADORNOP+-RXN; also called ALDH; aldehyde:NAD(P)+ oxidoreductase
aldehyde dehydrogenase [NAD(P)+] (rxn36341): NADPH + 2 H+ + (5Z,7E,9E,14Z,17Z)-Eicosapentaenoate => H2O + NADP + Palustradienal. EC 1.2.1.5; MetaCyc ALDEHYDE-DEHYDROGENASE-NADORNOP+-RXN; also called ALDH; aldehyde:NAD(P)+ oxidoreductase
aldehyde dehydrogenase [NAD(P)+] (rxn36342): NADH + 2 H+ + (5Z,7E,9E,14Z,17Z)-Eicosapentaenoate => H2O + NAD + Palustradienal. EC 1.2.1.5; MetaCyc ALDEHYDE-DEHYDROGENASE-NADORNOP+-RXN; also called ALDH; aldehyde:NAD(P)+ oxidoreductase
aldehyde dehydrogenase [NAD(P)+] (rxn36343): NADPH + (5Z,7E,9E,14Z,17Z)-Eicosapentaenoate => H2O + NADP + dehydroabietadienal. EC 1.2.1.5; MetaCyc ALDEHYDE-DEHYDROGENASE-NADORNOP+-RXN; also called ALDH; aldehyde:NAD(P)+ oxidoreductase; not balanced as written (CI:-2)
aldehyde dehydrogenase [NAD(P)+] (rxn36344): NADH + (5Z,7E,9E,14Z,17Z)-Eicosapentaenoate => H2O + NAD + dehydroabietadienal. EC 1.2.1.5; MetaCyc ALDEHYDE-DEHYDROGENASE-NADORNOP+-RXN; also called ALDH; aldehyde:NAD(P)+ oxidoreductase; not balanced as written (CI:-2)
aldehyde dehydrogenase [NAD(P)+] (rxn36345): NADPH + 2 H+ + (5Z,7E,9E,14Z,17Z)-Eicosapentaenoate => H2O + NADP + Isopimaradienal. EC 1.2.1.5; MetaCyc ALDEHYDE-DEHYDROGENASE-NADORNOP+-RXN; also called ALDH; aldehyde:NAD(P)+ oxidoreductase
aldehyde dehydrogenase [NAD(P)+] (rxn36346): NADH + 2 H+ + (5Z,7E,9E,14Z,17Z)-Eicosapentaenoate => H2O + NAD + Isopimaradienal. EC 1.2.1.5; MetaCyc ALDEHYDE-DEHYDROGENASE-NADORNOP+-RXN; also called ALDH; aldehyde:NAD(P)+ oxidoreductase
aldehyde dehydrogenase [NAD(P)+] (rxn36347): H2O + NADP + eicosanal <=> NADPH + 12 H+ + Eicosapentaenoic acid. EC 1.2.1.5; MetaCyc ALDEHYDE-DEHYDROGENASE-NADORNOP+-RXN; also called ALDH; aldehyde:NAD(P)+ oxidoreductase; not balanced as written (CI:10)
aldehyde dehydrogenase [NAD(P)+] (rxn36348): H2O + NAD + eicosanal <=> NADH + 12 H+ + Eicosapentaenoic acid. EC 1.2.1.5; MetaCyc ALDEHYDE-DEHYDROGENASE-NADORNOP+-RXN; also called ALDH; aldehyde:NAD(P)+ oxidoreductase; not balanced as written (CI:10)
aldehyde dehydrogenase [NAD(P)+] (rxn36349): NADPH + 2 H+ + Eicosapentaenoic acid => H2O + NADP + Abietal. EC 1.2.1.5; MetaCyc ALDEHYDE-DEHYDROGENASE-NADORNOP+-RXN; also called ALDH; aldehyde:NAD(P)+ oxidoreductase
aldehyde dehydrogenase [NAD(P)+] (rxn36350): NADH + 2 H+ + Eicosapentaenoic acid => H2O + NAD + Abietal. EC 1.2.1.5; MetaCyc ALDEHYDE-DEHYDROGENASE-NADORNOP+-RXN; also called ALDH; aldehyde:NAD(P)+ oxidoreductase
aldehyde dehydrogenase [NAD(P)+] (rxn36351): NADPH + 2 H+ + Eicosapentaenoic acid => H2O + NADP + levopimaradienal. EC 1.2.1.5; MetaCyc ALDEHYDE-DEHYDROGENASE-NADORNOP+-RXN; also called ALDH; aldehyde:NAD(P)+ oxidoreductase
aldehyde dehydrogenase [NAD(P)+] (rxn36352): NADH + 2 H+ + Eicosapentaenoic acid => H2O + NAD + levopimaradienal. EC 1.2.1.5; MetaCyc ALDEHYDE-DEHYDROGENASE-NADORNOP+-RXN; also called ALDH; aldehyde:NAD(P)+ oxidoreductase
aldehyde dehydrogenase [NAD(P)+] (rxn36353): NADPH + 2 H+ + Eicosapentaenoic acid => H2O + NADP + neoabietadienal. EC 1.2.1.5; MetaCyc ALDEHYDE-DEHYDROGENASE-NADORNOP+-RXN; also called ALDH; aldehyde:NAD(P)+ oxidoreductase
aldehyde dehydrogenase [NAD(P)+] (rxn36354): NADH + 2 H+ + Eicosapentaenoic acid => H2O + NAD + neoabietadienal. EC 1.2.1.5; MetaCyc ALDEHYDE-DEHYDROGENASE-NADORNOP+-RXN; also called ALDH; aldehyde:NAD(P)+ oxidoreductase
aldehyde dehydrogenase [NAD(P)+] (rxn36355): NADPH + 2 H+ + Eicosapentaenoic acid => H2O + NADP + Palustradienal. EC 1.2.1.5; MetaCyc ALDEHYDE-DEHYDROGENASE-NADORNOP+-RXN; also called ALDH; aldehyde:NAD(P)+ oxidoreductase
aldehyde dehydrogenase [NAD(P)+] (rxn36356): NADH + 2 H+ + Eicosapentaenoic acid => H2O + NAD + Palustradienal. EC 1.2.1.5; MetaCyc ALDEHYDE-DEHYDROGENASE-NADORNOP+-RXN; also called ALDH; aldehyde:NAD(P)+ oxidoreductase
aldehyde dehydrogenase [NAD(P)+] (rxn36357): NADPH + Eicosapentaenoic acid => H2O + NADP + dehydroabietadienal. EC 1.2.1.5; MetaCyc ALDEHYDE-DEHYDROGENASE-NADORNOP+-RXN; also called ALDH; aldehyde:NAD(P)+ oxidoreductase; not balanced as written (CI:-2)
aldehyde dehydrogenase [NAD(P)+] (rxn36358): NADH + Eicosapentaenoic acid => H2O + NAD + dehydroabietadienal. EC 1.2.1.5; MetaCyc ALDEHYDE-DEHYDROGENASE-NADORNOP+-RXN; also called ALDH; aldehyde:NAD(P)+ oxidoreductase; not balanced as written (CI:-2)
aldehyde dehydrogenase [NAD(P)+] (rxn36359): NADPH + 2 H+ + Eicosapentaenoic acid => H2O + NADP + Isopimaradienal. EC 1.2.1.5; MetaCyc ALDEHYDE-DEHYDROGENASE-NADORNOP+-RXN; also called ALDH; aldehyde:NAD(P)+ oxidoreductase
aldehyde dehydrogenase [NAD(P)+] (rxn36360): NADH + 2 H+ + Eicosapentaenoic acid => H2O + NAD + Isopimaradienal. EC 1.2.1.5; MetaCyc ALDEHYDE-DEHYDROGENASE-NADORNOP+-RXN; also called ALDH; aldehyde:NAD(P)+ oxidoreductase